ACO1, 1-aminocyclopropane-1-carboxylate oxidase 1 (Arabidopsis thaliana)
============================================================

Lipid-related gene in the LIPID MAPS Proteome Database (LMP009656). Gene ID 816478. UniProt Q9ZUN4.

Synonyms: ACC oxidase 1; ACO1; ATACO1; F3P11.19; F3P11_19
Alternate names: 1-aminocyclopropane-1-carboxylate oxidase 1
EC Number: 1.14.17.4
Summary: encodes a protein whose sequence is similar to 1-aminocyclopropane-1-carboxylate oxidase
Catalytic Activity: 1-aminocyclopropane-1-carboxylate + ascorbate + O(2) = ethylene + cyanide + dehydroascorbate + CO(2) + 2 H(2)O.
Cofactor: Name=Fe(2+); Xref=ChEBI:CHEBI:29033; Evidence={ECO:0000255 PROSITE-ProRule:PRU00805}; Note=Binds 1 Fe(2+) ion per subunit. {ECO:0000255 PROSITE- ProRule:PRU00805};
Function: Enzyme involved in the ethylene biosynthesis. May promote stem elongation by maximizing the extensibility cells, possibly by activating ethylene biosynthesis, in response to very- long-chain fatty acids (VLCFAs C20:0 to C30:0). {ECO:0000269 PubMed:17993622}.
Induction: Upon potassium K(+) and iron deprivation. Induced in leaf blades in low light intensities. Seems repressed by ethylene. Accumulates in response to very-long-chain fatty acids (VLCFAs C20:0 to C30:0). Induced in roots by nitric oxide (NO). {ECO:0000269 PubMed:12972669, ECO:0000269 PubMed:15173595, ECO:0000269 PubMed:15272873, ECO:0000269 PubMed:15734909, ECO:0000269 PubMed:17993622, ECO:0000269 PubMed:20627899, ECO:0000269 PubMed:21316254}.
Pathway: Alkene biosynthesis; ethylene biosynthesis via S- adenosyl-L-methionine; ethylene from S-adenosyl-L-methionine: step 2/2.
Similarity: Belongs to the iron/ascorbate-dependent oxidoreductase family. {ECO:0000305}.
Similarity: Contains 1 Fe2OG dioxygenase domain. {ECO:0000255 PROSITE-ProRule:PRU00805}.
KEGG pathways: Biosynthesis of secondary metabolites; Cysteine and methionine metabolism; Metabolic pathways
GO function: 1-aminocyclopropane-1-carboxylate oxidase activity (IEA); L-ascorbic acid binding (IEA); metal ion binding (IEA); oxidoreductase activity, acting on paired donors, with incorporation or reduction of molecular oxygen, 2-oxoglutarate as one donor, and incorporation of one atom each of oxygen into both donors (IEA)
GO process: cellular response to fatty acid (IEP); cellular response to iron ion (IEP); cellular response to nitric oxide (IEP); cellular response to potassium ion starvation (IEP); defense response (IEA); ethylene biosynthetic process (IEA)
Domains: Isopenicillin N synthase-like; Non-haem dioxygenase N-terminal domain; Oxoglutarate/iron-dependent dioxygenase